Tyr-OEt
KEGG compound C01458

[Properties]
- Formula: C11H15NO3
- Exact mass: 209.1052
- Mol weight: 209.24

[Cross-references]
- PubChem: 4635
- ChEBI: 9798
- NIKKAJI: J62.052A
